# FLT1
Organism: Homo sapiens
Identifier: P17948
Protein name: Vascular endothelial growth factor receptor 1

Regulation collected from pathway and interaction resources:
VEGFA (Vascular endothelial growth factor A, long form) activates FLT1 [BioGRID, CellCall, CellChatDB, CellPhoneDB, CellTalkDB, DIP, DLRP, Fantom5, Guide2Pharma, HINT, HPMR, HPRD, ICELLNET, IntAct, KEGG, Kirouac2010, Lit-BM-17, REACH, Ramilowski2015, SIGNOR, SPIKE, STRING, Sparser, UniProt, Wang, connectomeDB2020, iTALK, scConnect; PMID 35874709, 16633338, 17051153, 15637071, 8621427, 9393862, 8631822, 10543948, 20660291, 21939755, 28111021, 33961781, 8356051, 26285753, 21441409, 22348123, 27009237, 14704231, 17145710]
ARNT (Aryl hydrocarbon receptor nuclear translocator) activates FLT1 [ACSN, Wang; PMID 10403805, 11528470, 11566883, 12080085, 12829734, 13130303, 15451019, 16887934, 1823643, 7539918, 8943284, 9159130, 9278421, 9295307, 9746763]
HIF1A (Hypoxia-inducible factor 1-alpha) activates FLT1 [ACSN, Wang; PMID 10403805, 11528470, 11566883, 12080085, 12829734, 13130303, 15451019, 16887934, 1823643, 7539918, 8943284, 9159130, 9278421, 9295307, 9746763]
PRKCB (Protein kinase C beta type) inhibits (majority of sources) or activates FLT1 [ACSN, Wang; PMID 11313945, 11447289, 11940581, 12040186, 12845332, 14585353, 15567848, 16488589, 17496910, 19568798, 19615955, 21386996, 6321473, 8321321]
FLT1 (Vascular endothelial growth factor receptor 1) activates FLT1 [HINT, HPRD, HPRD-phos, Kinexus, PhosphoSite, SIGNOR, dbPTM, iPTMnet, phosphoELM; PMID 10543948, 27942001, 28111021, 7657594, 9393862, 11513746, 11583921, 9299537, 9600074, 9722576, 15001553, 12796773]
VEGFB (Vascular endothelial growth factor B) activates FLT1 [BioGRID, CellCall, CellChatDB, CellPhoneDB, CellTalkDB, DLRP, Fantom5, Guide2Pharma, HINT, HPMR, HPRD, ICELLNET, Kirouac2010, REACH, Ramilowski2015, STRING, SignaLink3, Sparser, Wang, connectomeDB2020, iTALK, scConnect; PMID 10409677, 16633338, 9751730, 20501651, 11181169, 26285753, 97517301, 98, 29397867, 18988627, 21071413, 23331499]
PGF (Placenta growth factor) activates FLT1 [CellCall, CellChatDB, CellPhoneDB, CellTalkDB, DIP, DLRP, Fantom5, HINT, HPRD, ICELLNET, IntAct, Lit-BM-17, REACH, Ramilowski2015, SPIKE, STRING, Sparser, Wang, connectomeDB2020, iTALK; PMID 16633338, 9452434, 14684734, 8700872, 11069911, 20660291, 19029957, 147, 27009237, 29193887, 17145710]
CBL (E3 ubiquitin-protein ligase CBL) inhibits FLT1 [ACSN, Lit-BM-17, SPIKE, Wang; PMID 10514377, 17635922, 18273061, 25387128]
CBLB (E3 ubiquitin-protein ligase CBL-B) inhibits FLT1 [ACSN, Wang; PMID 10514377, 17635922]
CBLC (E3 ubiquitin-protein ligase CBL-C) inhibits FLT1 [ACSN, Wang; PMID 10514377, 17635922]
KDR (Vascular endothelial growth factor receptor 2) activates FLT1 [BioGRID, HPRD, Li2012, Wang; PMID 12796773, 10865839]
PIGF (GPI ethanolamine phosphate transferase, stabilizing subunit) acts on FLT1 [CellTalkDB, Fantom5, REACH, Ramilowski2015, iTALK, talklr; PMID 7929268, 22177802]
PTPRJ (Receptor-type tyrosine-protein phosphatase eta) inhibits FLT1 [IntAct, SIGNOR; PMID 12771128, 16893970]
SMYD3 (Histone-lysine N-methyltransferase SMYD3) activates FLT1 [HINT, SPIKE; PMID 26929412, 18784729]
APP (Amyloid-beta precursor protein) acts on FLT1 [Cellinker; PMID 32589946]
ARNT+HIF1A complex activates FLT1 [SPIKE; PMID 14517667]
ATR (Serine/threonine-protein kinase ATR) acts on FLT1 [HPRD, PhosphoPoint; PMID 10749680]
EPHB6 (Ephrin type-B receptor 6) acts on FLT1 [Cellinker; PMID 32589946]
GPC3 (Glypican-3) acts on FLT1 [Cellinker; PMID 32589946]
GPC4 (Glypican-4) acts on FLT1 [Cellinker; PMID 32589946]
HHEX (Hematopoietically-expressed homeobox protein HHEX) acts on FLT1 [SPIKE; PMID 12588764]
PDGFC (Platelet-derived growth factor C) activates FLT1 [CellCall, CellTalkDB, Fantom5, STRING, Wang, iTALK; PMID 32196115]
PLG (Plasminogen) acts on FLT1 [CellTalkDB, Fantom5, STRING, iTALK; PMID 32196115]
PTK2 (Focal adhesion kinase 1) acts on FLT1 [HPRD, PhosphoPoint; PMID 12023386]
PTPN11 (Tyrosine-protein phosphatase non-receptor type 11) acts on FLT1 [HPRD, HPRD-phos, Wang; PMID 9600074]
VEGFC (Vascular endothelial growth factor C) activates FLT1 [CellCall, CellTalkDB, Fantom5, STRING, Wang, iTALK; PMID 32196115]
VEGFD (Vascular endothelial growth factor D) activates FLT1 [CellCall, CellTalkDB, Fantom5, STRING, Wang, iTALK; PMID 32196115]
Signalling regulators without a cited paper, each activates FLT1: CSF2, EGF, EPAS1, ETS1, HGF, IGF1, LEP, PDGFA, PDGFB, PDGFD, PDPK1 [Wang]; FLT4 [Li2012, Wang]
Signalling regulators without a cited paper, each inhibits FLT1: DAXX, EGFR, ITCH, MDM2, NEDD4, NEDD4L, RNF41, SMURF1, SMURF2, TRAF6, WWP1 [Wang]
ESR1 (Estrogen receptor) represses transcription of FLT1 [ExTRI, JASPAR, NTNU.Curated, TRRUST, DoRothEA confidence C; PMID 15173272, 17242190, 20080630, 20422012]
TP53 (Cellular tumor antigen p53) induces transcription of FLT1 [ExTRI, HOCOMOCO, NTNU.Curated, TRRUST, DoRothEA confidence A; PMID 16432214, 17242190, 20080630, 20422012]
EPAS1 (Endothelial PAS domain-containing protein 1) induces transcription of FLT1 [ARACNe-GTEx, ExTRI, GEREDB, RegNetwork, TRED, TRRUST, DoRothEA confidence A; PMID 15192019, 18625704, 19616846]
ETS1 (Protein C-ets-1) induces transcription of FLT1 [ARACNe-GTEx, ExTRI, NTNU.Curated, PAZAR, ReMap, RegNetwork, TFactS, TRED, TRRUST, DoRothEA confidence A; PMID 10554042, 16861237, 18625704]
EGR1 (Early growth response protein 1) induces transcription of FLT1 [DoRothEA-A, ExTRI, HTRI, HTRIdb, NTNU.Curated, PAZAR, RegNetwork, TRED, TRRUST, DoRothEA confidence A; PMID 10669633, 10828020]
HIF1A (Hypoxia-inducible factor 1-alpha) induces transcription of FLT1 [ExTRI, KEGG, RegNetwork, TFe, TRED, DoRothEA confidence A; PMID 15192019, 16601206]
PPARG (Peroxisome proliferator-activated receptor gamma) represses transcription of FLT1 [ExTRI, GEREDB, NTNU.Curated; PMID 12921977, 17320065]
ATF1 (Cyclic AMP-dependent transcription factor ATF-1) induces transcription of FLT1 [HOCOMOCO, RegNetwork, TRED, TRRUST, DoRothEA confidence A; PMID 7499271]
CREB1 (Cyclic AMP-responsive element-binding protein 1) induces transcription of FLT1 [ExTRI, GEREDB, HOCOMOCO, NTNU.Curated, RegNetwork, TRED, TRRUST, DoRothEA confidence A; PMID 7499271]
E2F1 (Transcription factor E2F1) induces transcription of FLT1 [PAZAR, TFactS, TRRUST, DoRothEA confidence A; PMID 20516113]
FOXP3 (Forkhead box protein P3) regulates transcription of FLT1 [HTRIdb; PMID 20554955]
Transcription factors without a cited paper, each regulates transcription of FLT1: ETS2 [ARACNe-GTEx, HOCOMOCO, RegNetwork, TRED, DoRothEA confidence B]
hsa-miR-200b-3p targets the mRNA of FLT1 [miRTarBase; PMID 21544626, 27373709]
hsa-miR-200c targets the mRNA of FLT1 [miRTarBase; PMID 22569286, 22735571]
hsa-miR-100 targets the mRNA of FLT1 [miRTarBase; PMID 22955733]
hsa-miR-373-3p targets the mRNA of FLT1 [miRTarBase; PMID 33093438]
73755145 inhibits FLT1 [SIGNOR; PMID 22037378]
Small molecules without a cited paper, each acts on FLT1: 10113978, 11167602, 176870, 216239, 25141092, 3081361, 44480399, 5329102, 6450551, 9823820, 9911830 [CancerDrugsDB]
Phosphorylation at Tyr1169 by FLT1 [HPRD, KEA, Li2012, PhosphoSite, SIGNOR, phosphoELM; PMID 9299537]
Dephosphorylation at Tyr1213 by PTPN11 [HPRD; PMID 9600074]
Phosphorylation at Tyr1213 by FLT1 [BEL-Large-Corpus, HPRD, KEA, Li2012, PhosphoSite, RLIMS-P, SIGNOR, phosphoELM; PMID 11513746, 9600074, 9722576, 11583921, 15212693, 25880726]
Phosphorylation at Tyr1242 by FLT1 [HPRD, KEA, PhosphoSite, SIGNOR, phosphoELM; PMID 11513746, 11583921, 9722576]
Phosphorylation at Tyr1327 by FLT1 [HPRD, KEA, PhosphoSite, SIGNOR, phosphoELM; PMID 11513746, 9722576]
Phosphorylation at Tyr1333 by FLT1 [HPRD, KEA, Li2012, PhosphoSite, REACH, SIGNOR, phosphoELM; PMID 11513746, 11583921, 9600074, 9722576, 29327758]

Intercellular roles and location: adhesion, cell adhesion, cell surface, extracellular, intracellular, ligand regulator, plasma membrane, plasma membrane transmembrane, receptor, secreted, transmembrane, transmembrane predicted
SignaLink pathways: JAK/STAT; Receptor tyrosine kinase